iAM_Pb448: Glycolysis / Gluconeogenesis
Organism: Plasmodium berghei
18 reactions and 23 genes.
The model file names no subsystems; reactions are grouped by the subsystem or pathway that their identifiers have in BiGG, VMH, KEGG or MetaCyc, so a group may be only a fragment of its pathway.

1. Diphosphoglycerate phosphatase
   2 3 Disphospho D glycerate + H2O => 3-Phospho-D-glycerate + Phosphate  (cytosol)
   Genes: PBANKA_071550

2. Phosphoglycerate kinase, EC 2.7.2.3
   3-Phospho-D-glycerate + ATP <=> 3-Phospho-D-glyceroyl phosphate + ADP  (cytosol)
   Genes: PBANKA_082340

3. Acylphosphatase, EC 3.6.1.7
   3-Phospho-D-glyceroyl phosphate + H2O => 3-Phospho-D-glycerate + H+ + Phosphate  (cytosol)
   Genes: PBANKA_093610

4. Phosphoglycerate mutase, EC 5.4.2.1, 5.4.2.11, 5.4.2.12
   D-Glycerate 2-phosphate <=> 3-Phospho-D-glycerate  (cytosol)
   Genes: PBANKA_071550 or PBANKA_092810

5. Glyceraldehyde-3-phosphate dehydrogenase, EC 1.2.1.12, 1.2.1.59
   Glyceraldehyde 3-phosphate + Nicotinamide adenine dinucleotide + Phosphate <=> 3-Phospho-D-glyceroyl phosphate + H+ + Nicotinamide adenine dinucleotide - reduced  (cytosol)
   Genes: PBANKA_132640

6. Enolase, EC 4.2.1.11
   D-Glycerate 2-phosphate <=> H2O + Phosphoenolpyruvate  (cytosol)
   Genes: PBANKA_121430

7. Pyruvate kinase, EC 2.7.1.40
   ADP + H+ + Phosphoenolpyruvate => ATP + Pyruvate  (cytosol)
   Genes: PBANKA_112560

8. L-lactate dehydrogenase, EC 1.1.1.27
   L-Lactate + Nicotinamide adenine dinucleotide <=> H+ + Nicotinamide adenine dinucleotide - reduced + Pyruvate  (cytosol)
   Genes: PBANKA_134040 or PBANKA_111770 or PBANKA_134010

9. Glycerol-3-phosphate dehydrogenase (FAD), mitochondrial, EC 1.1.99.5
   Flavin adenine dinucleotide oxidized [mitochondria] + Glycerol 3-phosphate [cytosol] => Dihydroxyacetone phosphate [cytosol] + Flavin adenine dinucleotide reduced [mitochondria]
   Genes: PBANKA_040480

10. Triose-phosphate isomerase, EC 5.3.1.1
   Dihydroxyacetone phosphate <=> Glyceraldehyde 3-phosphate  (cytosol)
   Genes: PBANKA_130380 or PBANKA_080650

11. Fructose-bisphosphate aldolase, EC 4.1.2.13
   D-Fructose 1,6-bisphosphate <=> Dihydroxyacetone phosphate + Glyceraldehyde 3-phosphate  (cytosol)
   Genes: PBANKA_130860

12. Glucose 6 phosphate isomerase, EC 5.3.1.9
   Beta D glucose 6 phosphate <=> D-Fructose 6-phosphate  (cytosol)
   Genes: PBANKA_100880

13. Phosphofructokinase, EC 2.7.1.11
   ATP + D-Fructose 6-phosphate => ADP + D-Fructose 1,6-bisphosphate + H+  (cytosol)
   Genes: PBANKA_091990 or PBANKA_081640

14. Fructose-bisphosphatase, EC 3.1.3.11
   D-Fructose 1,6-bisphosphate + H2O => D-Fructose 6-phosphate + Phosphate  (cytosol)
   Genes: PBANKA_071550

15. Glucose-6-phosphate isomerase, EC 5.3.1.9
   D-Glucose 6-phosphate <=> D-Fructose 6-phosphate  (cytosol)
   Genes: PBANKA_100880

16. Pyruvate dehydrogenase, EC 1.8.1.4, 1.2.1.51, 1.2.4.1, 2.3.1.12
   Coenzyme A + Nicotinamide adenine dinucleotide + Pyruvate => Acetyl-CoA + CO2 + Nicotinamide adenine dinucleotide - reduced  (mitochondria)
   Genes: PBANKA_144690 and PBANKA_040230 and PBANKA_141110 and PBANKA_110420

17. Glucose-6-phosphate phosphatase, EC 3.1.3.9, 3.1.3.58
   D-Glucose 6-phosphate + H2O => D-Glucose + Phosphate  (cytosol)
   Genes: PBANKA_142130

18. Hexokinase (D-glucose:ATP), EC 2.7.1.1, 2.7.1.2
   ATP + D-Glucose => ADP + D-Glucose 6-phosphate + H+  (cytosol)
   Genes: PBANKA_112290

Genes: PBANKA_093610, PBANKA_071550, PBANKA_130380, PBANKA_080650, PBANKA_121430, PBANKA_130860, PBANKA_040480, PBANKA_100880, PBANKA_142130, PBANKA_132640, PBANKA_112290, PBANKA_134040, PBANKA_111770, PBANKA_134010, PBANKA_091990, PBANKA_081640, PBANKA_082340, PBANKA_092810, PBANKA_112560, PBANKA_144690, PBANKA_040230, PBANKA_141110, PBANKA_110420